GDP-L-colitose biosynthesis: steps and enzymes across species

Class: Nucleotide-sugar metabolism. Curated in 2 organisms.

Members:
- GDP-4-keto-6-deoxy-D-mannose 3-dehydratase (EC 4.2.1.168), 2 proteins: GDP-4-dehydro-alpha-D-rhamnose + L-glutamate = GDP-4-dehydro-3,6-dideoxy-alpha-D-mannose + 2-oxoglutarate + NH4(+)
- GDP-L-colitose synthase (EC 1.1.1.356), 1 protein: GDP-beta-L-colitose + NAD(+) = GDP-4-dehydro-3,6-dideoxy-alpha-D-mannose + NADH + H(+); GDP-beta-L-colitose + NADP(+) = GDP-4-dehydro-3,6-dideoxy-alpha-D-mannose + NADPH + H(+)
